# Itgav+Itgb5
Organism: Mus musculus

Ligands in cell-cell communication lists:
1. Ibsp (Integrin-binding sialoprotein): listed by Baccin 2020, CellChatDB v2, LIANA mouse consensus; BSP signalling; ecm-receptor; KEGG: mmu04512; ecm ligand; curators' verdict: correct; PMID 16988024
2. Spp1 (Osteopontin): listed by Baccin 2020, CellChatDB v2, LIANA mouse consensus; SPP1 signalling; secreted signaling; ecm ligand; curators' verdict: correct; PMID 21907263, 16988024
3. Vtn (Vitronectin): listed by Baccin 2020, CellChatDB v2, LIANA mouse consensus; VTN signalling; ecm-receptor; KEGG: mmu04512; ecm ligand; curators' verdict: correct; PMID 16988024
4. Postn (Periostin): listed by CellChatDB v2, LIANA mouse consensus; PERIOSTIN signalling; secreted signaling; PMID 26721738
5. Angpt1 (Angiopoietin-1): listed by Baccin 2020; secreted ligand; curators' verdict: correct; PMID 24048525
6. Mfge8 (Lactadherin): listed by Baccin 2020; ecm ligand; curators' verdict: correct; PMID 16988024
7. Tgfb1 (Transforming growth factor beta-1 proprotein): listed by Baccin 2020; Cytokine; secreted ligand; curators' verdict: correct; PMID 16258727